# malate dehydrogenase (oxaloacetate-decarboxylating)
KEGG ortholog K00027
Symbol: ME2, sfcA, maeA
EC: 1.1.1.38

[Reactions catalysed]
* (S)-Malate + NAD+ <=> Pyruvate + CO2 + NADH + H+ (R00214)

[Pathways]
* Pyruvate metabolism (map00620)
* Carbon metabolism (map01200)
* Two-component system (map02020)

[Functional classification]
* Enzymes > 1. Oxidoreductases > 1.1  Acting on the CH-OH group of donors > 1.1.1  With NAD+ or NADP+ as acceptor > 1.1.1.38  malate dehydrogenase (oxaloacetate-decarboxylating)

[Genes in model organisms]
* Homo sapiens (human): ME2
* Mus musculus (house mouse): Me2
* Saccharomyces cerevisiae (budding yeast): MAE1
* Escherichia coli K-12 MG1655: maeA
* Bacillus subtilis subsp. subtilis 168: mleA, ytsJ, malS, ywkA
* Rattus norvegicus (rat): Me2
* Danio rerio (zebrafish): me2
* Schizosaccharomyces pombe (fission yeast): mae2, SPOM_SPAC750.08C
* Mycobacterium tuberculosis H37Rv: mez
* Pseudomonas aeruginosa PAO1: PA3471
* Synechocystis sp. PCC 6803: me

[Cross-references]
* COG: COG0281
* GO: 0016619

[References]
* Yamaguchi M. Studies on regulatory functions of malic enzymes. IV. Effects of sulfhydryl group modification on the catalytic function of NAD-linked malic enzyme from Escherichia coli. J Biochem 86:325-33 (1979) PMID:225306
